Dicumarol Action Pathway
Source: PathBank, through Pathway Commons. Organism: Homo sapiens.
Pathway Commons derived these pairs by rule from the database's reactions. Any PMIDs belong to those reactions, and may not test the pair.

Network:
- Each of F13A1, F13B changes the state of FGA, FGB, FGG.
- vitamin K epoxide is consumed under control of GGCX; VKORC1 [PMID 23928358, 29581108].
- vitamin K epoxide is used to produce phylloquinone.
- Each of GGCX, VKORC1 controls production of phylloquinone.
- Found in complexes with one another: FGA, FGB, FGG [PMID 19296670].
- Found in complexes with one another: F13A1, F13B [PMID 12524220, 14681455, 27363989].
- Found in complexes with one another: F3, F7 [PMID 7662667, 12787023].
- Found in complexes with one another: F8, F9.

Genes (11): F13A1, F13B, F3, F7, F8, F9, FGA, FGB, FGG, GGCX, VKORC1
Small molecules (2): phylloquinone; vitamin K epoxide